Biotin metabolism in Homo sapiens
Subsystem of Human-GEM, a genome-scale metabolic model of Homo sapiens. It holds 12 reactions and 2 genes.

reaction | equation | compartment | EC | gene rule | PMID
MAR07662: N6-D-Biotinyl-L-lysine amidohydrolase | biocytin + H2O → biotin + lysine | nucleus | 3.5.1.12 | BTD | -
MAR07663: N6-D-Biotinyl-L-lysine amidohydrolase | biocytin + H2O → biotin + lysine | extracellular | 3.5.1.12 | BTD | -
MAR07661: N6-D-Biotinyl-L-lysine amidohydrolase | biocytin + H2O → biotin + lysine | cytosol | 3.5.1.12 | BTD | -
MAR07668: biotin:CoA ligase (AMP-forming) | ATP + biotin + H+ → biotinyl-5-AMP + PPi | cytosol | 6.3.4.9, 6.3.4.10, 6.3.4.11, 6.3.4.15 | HLCS | -
MAR07670: Biotinyl-5'-AMP:apo-[carboxylase] ligase (AMP-forming) | apoC-lys + biotinyl-5-AMP → AMP + apoC-lys_btn + H+ | cytosol | 6.3.4.9, 6.3.4.10, 6.3.4.11, 6.3.4.15 | HLCS | -
MAR07671: apoC-lys_btn hydrolysis | apoC-lys_btn + H2O → [apocarboxylase] + biocytin | cytosol | 3.4.-.- | - | -
MAR07669: [apocarboxylase] to apoC-lys conversion | [apocarboxylase] + lysine → apoC-lys + H+ + H2O | cytosol | - | - | -
MAR00073: Apocarboxylase Formation, Mitochondrial | [apocarboxylase] + lysine → apoC-lys + H+ + H2O | mitochondria | - | - | -
MAR00092: Holocarboxylase Synthestase (Biotin Protein Ligase), Mitochondrial | apoC-lys + biotinyl-5-AMP → AMP + apoC-lys_btn + H+ | mitochondria | 6.3.4.10, 6.3.4.11, 6.3.4.15, 6.3.4.9 | HLCS | -
MAR00074: Proteolysis of ApoC-Lys-Biotin, Mitochondrial | apoC-lys_btn + H2O → [apocarboxylase] + biocytin | mitochondria | 3.4.-.- | - | -
MAR00091: Biotinidase (Biotin), Mitochondrial | biocytin + H2O → biotin + lysine | mitochondria | 3.5.1.12 | BTD | 12459313, 15059618
MAR00086: biotin-[acetyl-CoA-carboxylase] ligase, mitochondrial | ATP + biotin + H+ → biotinyl-5-AMP + PPi | mitochondria | 6.3.4.15, 6.3.4.10, 6.3.4.11, 6.3.4.9 | HLCS | 12459313, 7842009